HSD17B4: innate immunity interactions
Curated in InnateDB. Organism: Homo sapiens.

ADRB2 physically associates with HSD17B4 (physical association). coimmunoprecipitation, epithelial cell, embryonic kidney cell line, PMID 23798571